MNXR135543: 4-hydroxy-3-methoxycinnamoyl-sugar hydrolase

Reaction: a feruloyl-polysaccharide (MNXM17652) + H2O (WATER) = (E)-ferulate (MNXM573) + beta-D-Galactopyranosyl-(1->4)-beta-D-galactopyranosyl-(1->4)-D-galactose (MNXM93431)
Not balanced or not checked.
Compounds:
- a feruloyl-polysaccharide (MNXM17652; metacycM:Feruloyl-polysaccharides), C10H9O3*, charge 0, SMILES [*]C(=O)/C=C/C1=CC=C(O)C(OC)=C1
- H2O (WATER; mnx:WATER), H2O, charge 0, SMILES [H]O[H]
- (E)-ferulate (MNXM573; chebi:29749), C10H9O4, charge -1, SMILES COC1=CC(/C=C/C(=O)[O-])=CC=C1O
- beta-D-Galactopyranosyl-(1->4)-beta-D-galactopyranosyl-(1->4)-D-galactose (MNXM93431; chebi:173277), C18H32O16, charge 0, SMILES OCC1OC(OC2C(CO)OC(OC3C(CO)OC(O)C(O)C3O)C(O)C2O)C(O)C(O)C1O
EC numbers: 3.1.1.73 (feruloyl esterase)

The same reaction in each source database:
- ModelSEED rxn07229 (4-hydroxy-3-methoxycinnamoyl-sugar hydrolase; R07292): H2O + Feruloyl-polysaccharide = Ferulate + Glycan
